MNXR134663: reaction in the MetaNetX namespace

Reaction: beta-Fabatriose (MNXM15934) + soyasapogenol B (MNXM731989) = H(+) (MNXM1) + soyasaponin I (MNXM735023) + H2O (WATER)
Mass and charge balanced.
Compounds:
- beta-Fabatriose (MNXM15934; chebi:29712), C18H30O16, charge 0, SMILES C[C@@H]1O[C@@H](O[C@H]2[C@H](O[C@@H]3[C@@H](O)[C@H](O)[C@@H](C(=O)O)O[C@H]3O)O[C@H](CO)[C@H](O)[C@@H]2O)[C@H](O)[C@H](O)[C@H]1O
- soyasapogenol B (MNXM731989; chebi:9209), C30H50O3, charge 0, SMILES CC1(C)C[C@@H](O)[C@]2(C)CC[C@]3(C)C(=CC[C@@H]4[C@@]5(C)CC[C@H](O)[C@](C)(CO)[C@@H]5CC[C@]43C)[C@@H]2C1
- H(+) (MNXM1; mnx:PROTON), H, charge 1, SMILES [H+]
- soyasaponin I (MNXM735023; chebi:62916), C48H77O18, charge -1, SMILES C[C@@H]1O[C@@H](O[C@H]2[C@H](O[C@H]3[C@H](O[C@H]4CC[C@@]5(C)[C@@H](CC[C@]6(C)[C@@H]5CC=C5[C@@H]7CC(C)(C)C[C@@H](O)[C@]7(C)CC[C@]56C)[C@@]4(C)CO)O[C@H](C(=O)[O-])[C@@H](O)[C@@H]3O)O[C@H](CO)[C@H](O)[C@@H]2O)[C@H](O)[C@H](O)[C@H]1O
- H2O (WATER; mnx:WATER), H2O, charge 0, SMILES [H]O[H]

The same reaction in each source database:
- ModelSEED rxn04361: Soyasapogenol B + beta-Fabatriose = H2O + Soyasaponin I
